Pathway: purine nucleotide biosynthesis
Organism: Klebsiella variicola (strain 342) (Klebsiella pneumoniae)

Class: Purine metabolism

Regulator: HTH-type transcriptional repressor PurR, gene purR (KPK_2351), UniProt B5XWL8
  Function: Is the main repressor of the genes involved in the de novo synthesis of purine nucleotides, regulating purB, purC, purEK, purF, purHD, purL, purMN and guaBA expression. PurR is allosterically activated to bind its cognate DNA by binding the purine corepressors, hypoxanthine or guanine, thereby effecting transcription repression.
